Organism: Homo sapiens

Steps (the source gives no order; links and order are inferred where one step's product is used by another):

(1) Complex assembly
Inputs: FPR1/G-beta/G-gamma/G16-alpha + fMLP [extracellular region]
Outputs: fMLP/FPR1/G-beta/G-gamma/G16-alpha
Where:
  FPR1/G-beta/G-gamma/G16-alpha = complex of G-gamma (GNGT1), G16-alpha (GNA15), FPR1, G-beta (GNB1)
  fMLP/FPR1/G-beta/G-gamma/G16-alpha = complex of G-gamma (GNGT1), fMLP, G16-alpha (GNA15), FPR1, G-beta (GNB1)
Next: step 12, step 3, step 14, step 21, step 2

(2)
Inputs: PI3K-gamma (PIK3C2G)
Outputs: PI3K-gamma (PIK3C2G) {active}
Enzyme or catalyst: fMLP/FPR1/G-beta/G-gamma/G16-alpha
Next: step 20, step 36

(3)
Inputs: phosphatidylinositol phospholipase c, pi-plc (PLCB1)
Outputs: phosphatidylinositol phospholipase c, pi-plc (PLCB1) {active}
Enzyme or catalyst: fMLP/FPR1/G-beta/G-gamma/G16-alpha
Next: step 4

(4)
Inputs: PIP2
Outputs: IP3 + DAG
Enzyme or catalyst: phosphatidylinositol phospholipase c, pi-plc (PLCB1) {active}
Next: step 11, step 5

(5) Transport
Inputs: calcium
Outputs: calcium [cytoplasm]
Enzyme or catalyst: IP3
Next: step 11, step 6

(6) Complex assembly
Inputs: CaM + calcium [cytoplasm]
Outputs: CaM/Ca ++ {active}
Where:
  CaM = any of Similar to CaM1, Similar to CaM2, CaM1, CaM2 (CAMK2B), CaM3, Similar to CaM3
  CaM/Ca ++ {active} = complex of CaM, calcium
Next: step 7

(7)
Inputs: Calcineurin [cytoplasm]
Outputs: Calcineurin {active}
Enzyme or catalyst: CaM/Ca ++ {active}
Where:
  Calcineurin = complex of Calcineurin A alpha (PPP3CA), Calcineurin A gamma (PPP3CC), Calcineurin A beta (PPP3CB)
  Calcineurin {active} = complex of Calcineurin A alpha (PPP3CA), Calcineurin A gamma (PPP3CC), Calcineurin A beta (PPP3CB)
Next: step 8

(8)
Inputs: NFATc
Outputs: NFATc {active} [cytoplasm]
Enzyme or catalyst: Calcineurin {active}
Where:
  NFATc = any of NFATC1
  NFATc {active} = any of NFATC1
Next: step 9

(9) Transport
Inputs: NFATc {active} [cytoplasm]
Outputs: NFATc {active} [nucleus]
Next: step 10

(10) Gene expression
Positive regulators: NFATc {active} [nucleus]

(11)
Inputs: PKC
Outputs: PKC {active}
Enzyme or catalyst: calcium [cytoplasm] | DAG
Where:
  PKC = any of PKC-alpha (PRKCA), PKC-beta (PRKCB)
  PKC {active} = any of PKC-alpha (PRKCA), PKC-beta (PRKCB)
Next: degradation

(12)
Inputs: MEK6 (MAP2K6)
Outputs: MEK6 (MAP2K6) {active}
Enzyme or catalyst: fMLP/FPR1/G-beta/G-gamma/G16-alpha
Next: step 13

(13)
Inputs: p38 (MAPK14)
Outputs: p38 (MAPK14) {active}
Enzyme or catalyst: MEK6 (MAP2K6) {active}
Inhibitors (-): SB2003580

(14)
Inputs: MEK3 (MAP2K3)
Outputs: MEK3 (MAP2K3) {active}
Enzyme or catalyst: fMLP/FPR1/G-beta/G-gamma/G16-alpha
Next: step 15

(15)
Inputs: p38 (MAPK14)
Outputs: p38 (MAPK14) {active}
Enzyme or catalyst: MEK3 (MAP2K3) {active}
Inhibitors (-): SB2003580

(16) Complex assembly
Inputs: CaMKI + CaM/Ca ++
Outputs: CaMKI/CaM/Ca ++
Where:
  CaMKI = any of Calcium/calmodulin-dependent protein kinase IG, Calcium/calmodulin-dependent protein kinase I
  CaM/Ca ++ = complex of CaM, calcium
  CaMKI/CaM/Ca ++ = complex of calcium, CaMKI, CaM
Next: step 17

(17)
Inputs: CaMKI/CaM/Ca ++
Outputs: CaMKI/CaM/Ca ++ {active}
Enzyme or catalyst: CaMKK/CaM/Ca ++
Where:
  CaMKI/CaM/Ca ++ {active} = complex of calcium, CaMKI, CaM
  CaMKK/CaM/Ca ++ = complex of calcium, CaMKK, CaM
  CaMKK = any of CaMKK2-beta, CaMKK1-alpha
Next: step 18, step 34

(18)
Inputs: RAS (HRAS)
Outputs: RAS (HRAS) {active}
Enzyme or catalyst: CaMKI/CaM/Ca ++ {active}
Next: step 22, step 19

(19)
Inputs: RAS (HRAS) {active}
Outputs: RAS (HRAS)
Next: step 18, step 20, step 21

(20)
Inputs: RAS (HRAS)
Outputs: RAS (HRAS) {active}
Enzyme or catalyst: PI3K-gamma (PIK3C2G) {active}
Next: step 22, step 19

(21)
Inputs: RAS (HRAS)
Outputs: RAS (HRAS) {active}
Enzyme or catalyst: fMLP/FPR1/G-beta/G-gamma/G16-alpha
Next: step 22, step 19

(22)
Inputs: RAF1
Outputs: RAF1 {active}
Enzyme or catalyst: RAS (HRAS) {active}
Next: step 23, step 26

(23)
Inputs: MEK1 (MAP2K1)
Outputs: MEK1 (MAP2K1) {active}
Enzyme or catalyst: RAF1 {active}
Next: step 24, step 25

(24)
Inputs: ERK1 (MAPK3)
Outputs: ERK1 (MAPK3) {active}
Enzyme or catalyst: MEK1 (MAP2K1) {active}
Inhibitors (-): PD98059
Next: step 31, step 33

(25)
Inputs: ERK2 (MAPK1)
Outputs: ERK2 (MAPK1) {active}
Enzyme or catalyst: MEK1 (MAP2K1) {active}
Inhibitors (-): PD98059
Next: step 28, step 29

(26)
Inputs: MEK2 (MAP2K2)
Outputs: MEK2 (MAP2K2) {active}
Enzyme or catalyst: RAF1 {active}
Next: step 27, step 30

(27)
Inputs: ERK2 (MAPK1)
Outputs: ERK2 (MAPK1) {active}
Enzyme or catalyst: MEK2 (MAP2K2) {active}
Inhibitors (-): PD98059
Next: step 28, step 29

(28)
Inputs: ELK-1 (ELK1)
Outputs: ELK-1 (ELK1) {active}
Compartment: nucleus
Enzyme or catalyst: ERK2 (MAPK1) {active}
Next: step 32

(29)
Inputs: NCF1 (4687)
Outputs: NCF1 (4687) {active}
Enzyme or catalyst: ERK2 (MAPK1) {active}
Next: step 40

(30)
Inputs: ERK1 (MAPK3)
Outputs: ERK1 (MAPK3) {active}
Enzyme or catalyst: MEK2 (MAP2K2) {active}
Inhibitors (-): PD98059
Next: step 31, step 33

(31)
Inputs: ELK-1 (ELK1)
Outputs: ELK-1 (ELK1) {active}
Compartment: nucleus
Enzyme or catalyst: ERK1 (MAPK3) {active}
Next: step 32

(32) Gene expression
Positive regulators: ELK-1 (ELK1) {active} [nucleus]

(33)
Inputs: NCF1 (4687)
Outputs: NCF1 (4687) {active}
Enzyme or catalyst: ERK1 (MAPK3) {active}
Next: step 40

(34)
Inputs: RAC1
Outputs: RAC1 {active}
Enzyme or catalyst: CaMKI/CaM/Ca ++ {active}
Next: step 35, step 37, step 41, step 39

(35)
Inputs: RAC1 {active}
Outputs: RAC1
Next: step 36, step 34

(36)
Inputs: RAC1
Outputs: RAC1 {active}
Enzyme or catalyst: PI3K-gamma (PIK3C2G) {active}
Next: step 35, step 37, step 41, step 39

(37)
Inputs: p67phox (NCF2)
Outputs: p67phox (NCF2) {active}
Enzyme or catalyst: RAC1 {active}
Next: step 38

(38)
Inputs: p138tox
Outputs: p138tox {active}
Enzyme or catalyst: p67phox (NCF2) {active}

(39)
Inputs: NCF1 (4687)
Outputs: NCF1 (4687) {active}
Enzyme or catalyst: RAC1 {active}
Next: step 40

(40)
Inputs: p138tox
Outputs: p138tox {active}
Enzyme or catalyst: NCF1 (4687) {active}

(41)
Inputs: PAK1
Outputs: PAK1 {active}
Enzyme or catalyst: RAC1 {active}

Members (29): 4687, CAMK2B, CAMKK1, CAMKK2, ELK1, FPR1, GNA15, GNB1, GNGT1, HRAS, MAP2K1, MAP2K2, MAP2K3, MAP2K6, MAPK1, MAPK14, MAPK3, NCF2, NFATC1, PAK1, PIK3C2G, PLCB1, PPP3CA, PPP3CB, PPP3CC, PRKCA, PRKCB, RAC1, RAF1

Pathway: fmlp induced chemokine gene expression in hmc-1 cells
BioCarta (as imported by the Pathway Interaction Database) fmlppathway

Outcomes:
- degradation: positive regulators: PKC {active}
- degradation: inhibitors (-): gf 109203x